Curated chemical-gene interactions, Comparative Toxicogenomics Database
Organism: Homo sapiens

The compound results in increased expression of protein:
- CCL11, CCL2, CCL3, CCL4, CCL5 (PMID 17572062)
- FAS, FASLG (PMID 23776099)
- CXCL8 (PMID 15356918)

The compound results in increased expression of mRNA:
- ALAS2, GATA1, HBB, HMBS (PMID 23022512)
- NEU3 (PMID 23776099)
- NFE2 (PMID 28552822)
- NQO1 (PMID 8652659)

The compound results in increased activity of protein:
- CASP3, CASP7 (PMID 20347921)
- CASP8, CASP9 (PMID 23776099)

The compound results in decreased methylation of promoter:
- HBB, HMBS (PMID 23022512)

The compound affects the methylation of gene:
- HBB-LCR (PMID 28552822)

The compound results in increased methylation of exon:
- HMBS (PMID 28552822)

Interactions in context:
- [the compound co-treated with Hemin] results in increased expression of ALAS2 mRNA (PMID 24141029)
- the compound inhibits the reaction [[S-Adenosylhomocysteine co-treated with Hemin] results in increased expression of ALAS2 mRNA] (PMID 24141029)
- the compound inhibits the reaction [[S-Adenosylmethionine co-treated with Hemin] results in increased expression of ALAS2 mRNA] (PMID 24141029)
- the compound promotes the reaction [Hemin results in increased expression of ALAS2 mRNA] (PMID 28552822)
- COMT mutant form inhibits the reaction [[the compound co-treated with Hemin] results in increased expression of ALAS2 mRNA] (PMID 24141029)
- Hemin promotes the reaction [the compound results in increased expression of ALAS2 mRNA] (PMID 28552822)
- Catechin inhibits the reaction [the compound results in increased activity of CASP3 protein] (PMID 20347921)
- Memantine inhibits the reaction [the compound results in increased activity of CASP3 protein] (PMID 20347921)
- Catechin inhibits the reaction [the compound results in increased activity of CASP7 protein] (PMID 20347921)
- Memantine inhibits the reaction [the compound results in increased activity of CASP7 protein] (PMID 20347921)
- COMT mutant form inhibits the reaction [[the compound co-treated with Hemin] results in increased expression of HBB mRNA] (PMID 24141029)
- COMT mutant form inhibits the reaction [[the compound co-treated with Hemin] results in increased expression of HMBS mRNA] (PMID 24141029)
- COMT mutant form inhibits the reaction [the compound results in increased abundance of Guaiacol] (PMID 24141029)
- COMT mutant form results in increased susceptibility to the compound (PMID 24141029)
- COMT protein results in increased methylation of the compound (PMID 11160877)
- [CYP2E1 protein affects the metabolism of Benzene] which affects the chemical synthesis of the compound (PMID 15051535)
- the compound promotes the reaction [Hemin results in increased expression of GATA1 mRNA] (PMID 28552822)
- Hemin promotes the reaction [the compound results in increased expression of GATA1 mRNA] (PMID 28552822)
- [the compound co-treated with Hemin] results in increased expression of HBB mRNA (PMID 24141029)
- the compound inhibits the reaction [[S-Adenosylhomocysteine co-treated with Hemin] results in increased expression of HBB mRNA] (PMID 24141029)
- the compound inhibits the reaction [[S-Adenosylmethionine co-treated with Hemin] results in increased expression of HBB mRNA] (PMID 24141029)
- the compound promotes the reaction [Hemin results in increased expression of HBB mRNA] (PMID 28552822)
- Hemin promotes the reaction [the compound results in increased expression of HBB mRNA] (PMID 28552822)
- [the compound co-treated with Hemin] results in increased expression of HMBS mRNA (PMID 24141029)
- the compound inhibits the reaction [[S-Adenosylhomocysteine co-treated with Hemin] results in increased expression of HMBS mRNA] (PMID 24141029)
- the compound inhibits the reaction [[S-Adenosylmethionine co-treated with Hemin] results in increased expression of HMBS mRNA] (PMID 24141029)
- the compound promotes the reaction [Hemin results in increased expression of HMBS mRNA] (PMID 28552822)
- Hemin promotes the reaction [the compound results in increased expression of HMBS mRNA] (PMID 28552822)
- the compound inhibits the reaction [[Tetradecanoylphorbol Acetate co-treated with Ionomycin] results in increased expression of IL10 protein] (PMID 17572062)
- the compound inhibits the reaction [Tetradecanoylphorbol Acetate results in increased expression of MYC protein] (PMID 12749906)
- the compound promotes the reaction [Hemin results in increased expression of NFE2 mRNA] (PMID 28552822)
- Hemin promotes the reaction [the compound results in increased expression of NFE2 mRNA] (PMID 28552822)
- SULT1A1 protein results in increased sulfation of the compound (PMID 17433394)
- SULT1A2 protein results in increased sulfation of the compound (PMID 17433394)
- SULT1A3 protein results in increased sulfation of the compound (PMID 17433394)
- SULT1C2 protein results in increased sulfation of the compound (PMID 17433394)
- the compound inhibits the reaction [Tetradecanoylphorbol Acetate results in increased expression of TFRC protein] (PMID 12749906)

Effects on cell and tissue processes:
- Acetylcysteine inhibits the reaction [the compound results in increased apoptotic process], in K562 Cells (PMID 23776099)
- benzoylcarbonyl-aspartyl-glutamyl-valyl-aspartyl-fluoromethyl ketone inhibits the reaction [the compound results in increased apoptotic process], in K562 Cells (PMID 23776099)
- benzyloxycarbonyl-isoleucyl-glutamyl-threonyl-aspartic acid fluoromethyl ketone inhibits the reaction [the compound results in increased apoptotic process], in K562 Cells (PMID 23776099)
- benzyloxycarbonyl-leucyl-glutamyl-histidyl-aspartic acid fluoromethyl ketone inhibits the reaction [the compound results in increased apoptotic process], in K562 Cells (PMID 23776099)
- the compound results in increased apoptotic process, in K562 Cells (PMID 23776099)
- Acetylcysteine inhibits the reaction [the compound results in decreased cell population proliferation], in K562 Cells (PMID 23776099)
- the compound results in decreased cell population proliferation, in K562 Cells (PMID 23776099, 24141029)
- [COMT mutant form results in increased susceptibility to the compound] which results in decreased cell population proliferation, in K562 Cells (PMID 24141029)
- the compound results in increased cornification, in Keratinocytes, Cells, Cultured (PMID 38598786)
- the compound affects DNA methylation on cytosine within a CG sequence, in Myeloid Cells, Cell Line, Tumor (PMID 28552822)
- the compound promotes the reaction [Hemin results in increased erythrocyte differentiation], in K562 Cells (PMID 24141029)
- the compound promotes the reaction [[Hemin co-treated with S-Adenosylhomocysteine] results in increased hemoglobin biosynthetic process], in K562 Cells (PMID 24141029)
- the compound promotes the reaction [[Hemin co-treated with S-Adenosylmethionine] results in increased hemoglobin biosynthetic process], in K562 Cells (PMID 24141029)
- COMT mutant form inhibits the reaction [[Hemin co-treated with the compound] results in increased hemoglobin biosynthetic process], in K562 Cells (PMID 24141029)
- [Hemin co-treated with the compound] results in increased hemoglobin biosynthetic process, in K562 Cells (PMID 24141029)
- S-Adenosylhomocysteine promotes the reaction [[Hemin co-treated with the compound] results in increased hemoglobin biosynthetic process], in K562 Cells (PMID 24141029)
- S-Adenosylmethionine promotes the reaction [[Hemin co-treated with the compound] results in increased hemoglobin biosynthetic process], in K562 Cells (PMID 24141029)
- the compound promotes the reaction [Hemin results in increased positive regulation of erythrocyte differentiation], in Myeloid Cells, Cell Line, Tumor (PMID 28552822)
- the compound results in increased positive regulation of erythrocyte differentiation, in Myeloid Cells, Cell Line, Tumor (PMID 28552822)
- the compound promotes the reaction [Hemin results in increased positive regulation of hemoglobin biosynthetic process], in Myeloid Cells, Cell Line, Tumor (PMID 28552822)
- the compound results in increased positive regulation of hemoglobin biosynthetic process, in Myeloid Cells, Cell Line, Tumor (PMID 28552822)
- the compound inhibits the reaction [[lipopolysaccharide, Escherichia coli O111 B4 results in increased prostaglandin transport] which results in increased export of Dinoprostone], in Leukocytes, Mononuclear (PMID 34681798)
- the compound results in increased reactive oxygen species metabolic process, in K562 Cells (PMID 23776099)
- the compound affects regulation of DNA methylation, in Myeloid Cells, Cell Line, Tumor (PMID 28552822)
- the compound affects regulation of mitochondrial membrane potential, in K562 Cells (PMID 23776099)

Compound: catechol (MeSH C034221)
